Gpr3 (MGI:MGI:101908)
GO-CAM causal activity model. Organism: Mus musculus.

Annotated activities:
- Gpr3 acts causally upstream of or within regulation of meiotic nuclear division [PMID 15591206]